Dithiothreitol (DTT) toxicity via the methionine–homocysteine cycle
Dithiothreitol causes toxicity in C. elegans by modulating the methionine–homocysteine cycle. Gokul G, et al. eLife. 2022;11:e76021. PMC9090326, F7

DTT causes upregulation of the S-adenosylmethionine (SAM)-dependent methyltransferase gene rips-1. On low vitamin B12 diet, DTT leads to the depletion of SAM that results in toxicity. Supplementation of vitamin B12 and methionine attenuates DTT toxicity by restoring SAM levels. Supplementation of choline also rescues DTT toxicity by repleting phosphatidylcholine via an SAM-independent pathway.
